MNXR203278: reaction in the MetaNetX namespace

Reaction: S-adenosyl-L-homocysteine + N,N-dimethyl-4-hydroxy-3,5-dimethoxyphenethylamine + H(+) = S-adenosyl-L-methionine + N-methyl-4-hydroxy-3,5-dimethoxyphenethylamine
Mass and charge balanced.
Compounds:
- S-adenosyl-L-homocysteine (MNXM1102167; chebi:57856), C14H20N6O5S, charge 0, SMILES NC1=NC=NC2=C1N=CN2[C@@H]1O[C@H](CSCC[C@H]([NH3+])C(=O)[O-])[C@@H](O)[C@H]1O
- N,N-dimethyl-4-hydroxy-3,5-dimethoxyphenethylamine (MNXM1411838; chebi:231778), C12H20NO3, charge 1, SMILES COC1=CC(CC[NH+](C)C)=CC(OC)=C1O
- H(+) (MNXM1; mnx:PROTON), H, charge 1, SMILES [H+]
- S-adenosyl-L-methionine (MNXM1363767; chebi:59789), C15H23N6O5S, charge 1, SMILES C[S+](CC[C@H]([NH3+])C(=O)[O-])C[C@H]1O[C@@H](N2C=NC3=C2N=CN=C3N)[C@H](O)[C@@H]1O
- N-methyl-4-hydroxy-3,5-dimethoxyphenethylamine (MNXM1411837; chebi:231777), C11H18NO3, charge 1, SMILES C[NH2+]CCC1=CC(OC)=C(O)C(OC)=C1

The same reaction in each source database:
- Rhea 81031: N-methyl-4-hydroxy-3,5-dimethoxyphenethylamine + S-adenosyl-L-methionine = N,N-dimethyl-4-hydroxy-3,5-dimethoxyphenethylamine + S-adenosyl-L-homocysteine + H(+)
